Insights into the Mechanisms of Action of MDA-7/IL-24: A Ubiquitous Cancer-Suppressing Protein
Insights into the Mechanisms of Action of MDA-7/IL-24: A Ubiquitous Cancer-Suppressing Protein. Jinkal Modi, et al. Int J Mol Sci. 2022 Jan;23(1):72. PMC8744595, F5

A schematic representation of how MDA-7/IL-24 regulates toxic autophagy in cancer cells leading to cell death. MDA-7/IL-24 regulates autophagy mediated through ER stress and ceramide production. MDA-7/IL-24 first interacts with its receptors which leads to a downstream signaling pathway mediated by reactive oxygen species (ROS). ROS regulates DICER and through this molecule MDA-7/IL-24 downregulates miR-221, which in turn upregulates Beclin-1 to induce toxic autophagy leading to cell death. The transition of protective to toxic autophagy is explained by the cleavage of ATG5 by Calpain, which is also mediated by ROS induced from MDA-7/IL-24 treatment. Reprinted by permission from Emdad et al., 2020 [].

Text mining of the figure suggests these Homo sapiens genes: IL24, IL22, IL17B, IL20, DICER1, MIR221, BECN1, ATG5
